Organism: Shewanella baltica (strain OS195)

Sub-pathway: phosphatidylethanolamine from CDP-diacylglycerol
Step 2 of 2: Phosphatidylserine decarboxylase proenzyme, gene psd (Sbal195_3902), UniProt A9L3W8, EC 4.1.1.65
  a 1,2-diacyl-sn-glycero-3-phospho-L-serine + H(+) = a 1,2-diacyl-sn-glycero-3-phosphoethanolamine + CO2 [RHEA:20828]
  Cofactors: pyruvate
  Location: Cell membrane; Peripheral membrane protein
  Evidence for the pathway: by sequence model

Pathway: phosphatidylethanolamine biosynthesis (phospholipid metabolism) in Shewanella baltica (strain OS195).
